Nucleotides and nucleic acids in Escherichia coli str. K-12 substr. W3110
Subsystem of iEC1372_W3110, a genome-scale metabolic model of Escherichia coli str. K-12 substr. W3110. It holds 1 reaction.
The model file names no subsystems; reactions are grouped by the subsystem or pathway that their identifiers have in BiGG, VMH, KEGG or MetaCyc, so a group may be only a fragment of its pathway.

reaction | equation | compartment | EC | gene rule | PMID
Uricase | 2 H2O + O2 + Urate → Allantoin + CO2 + Hydrogen peroxide | cytosol | 1.7.3.3 | - | -